Reaction: octane [side 1] = octane [side 2]
Mass and charge balanced. Transport between compartments.

The same reaction in each source database:
- ModelSEED: Octane [outside] = Octane [inside]

Names: transport of octane [extraorganism-cytosol](passive); TRANS-RXN-CPD-148; transport of octane (passive)

Source identifiers: ModelSEED rxn12402
MetaNetX MNXR136972
